L-valine biosynthesis in Brucella abortus (strain S19)

Class: Amino-acid biosynthesis

Sub-pathway: L-valine from pyruvate
Step 2 of 4: Ketol-acid reductoisomerase (NADP(+)), gene ilvC (BAbS19_I13070), UniProt B2S6K5, EC 1.1.1.86
  (2R)-2,3-dihydroxy-3-methylbutanoate + NADP(+) = (2S)-2-acetolactate + NADPH + H(+) [RHEA:22068]
  (2R,3R)-2,3-dihydroxy-3-methylpentanoate + NADP(+) = (S)-2-ethyl-2-hydroxy-3-oxobutanoate + NADPH + H(+) [RHEA:13493]
  Cofactors: Mg(2+)
  Function: Involved in the biosynthesis of branched-chain amino acids (BCAA). Catalyzes an alkyl-migration followed by a ketol-acid reduction of (S)-2-acetolactate (S2AL) to yield (R)-2,3-dihydroxy-isovalerate. In the isomerase reaction, S2AL is rearranged via a Mg-dependent methyl migration to produce 3-hydroxy-3-methyl-2-ketobutyrate (HMKB). In the reductase reaction, this 2-ketoacid undergoes a metal-dependent reduction by NADPH to yield (R)-2,3-dihydroxy-isovalerate.
  Evidence for the pathway: by sequence model
Step 3 of 4: Dihydroxy-acid dehydratase, gene ilvD (BAbS19_I00910), UniProt B2S7Z5, EC 4.2.1.9
  (2R)-2,3-dihydroxy-3-methylbutanoate => 3-methyl-2-oxobutanoate + H2O [RHEA:24809]
  (2R,3R)-2,3-dihydroxy-3-methylpentanoate => (S)-3-methyl-2-oxopentanoate + H2O [RHEA:27694]
  Cofactors: [2Fe-2S] cluster, Mg(2+)
  Function: Functions in the biosynthesis of branched-chain amino acids. Catalyzes the dehydration of (2R,3R)-2,3-dihydroxy-3-methylpentanoate (2,3-dihydroxy-3-methylvalerate) into 2-oxo-3-methylpentanoate (2-oxo-3-methylvalerate) and of (2R)-2,3-dihydroxy-3-methylbutanoate (2,3-dihydroxyisovalerate) into 2-oxo-3-methylbutanoate (2-oxoisovalerate), the penultimate precursor to L-isoleucine and L-valine, respectively.
  Evidence for the pathway: by sequence model
